Pathway: protein lipoylation via endogenous pathway
Organism: Bacillus cereus (strain 03BB102)

Class: Protein modification

Sub-pathway: protein N(6)-(lipoyl)lysine from octanoyl-[acyl-carrier-protein]
Member: Lipoyl synthase, gene lipA (BCA_5104), UniProt C1EY56, EC 2.8.1.8
  [[Fe-S] cluster scaffold protein carrying a second [4Fe-4S](2+) cluster] + N(6)-octanoyl-L-lysyl-[protein] + 2 oxidized [2Fe-2S]-[ferredoxin] + 2 S-adenosyl-L-methionine + 4 H(+) = [[Fe-S] cluster scaffold protein] + N(6)-[(R)-dihydrolipoyl]-L-lysyl-[protein] + 4 Fe(3+) + 2 hydrogen sulfide + 2 5'-deoxyadenosine + 2 L-methionine + 2 reduced [2Fe-2S]-[ferredoxin] [RHEA:16585]
  Cofactors: [4Fe-4S] cluster
  Location: Cytoplasm
  Function: Catalyzes the radical-mediated insertion of two sulfur atoms into the C-6 and C-8 positions of the octanoyl moiety bound to the lipoyl domains of lipoate-dependent enzymes, thereby converting the octanoylated domains into lipoylated derivatives.
  Evidence for the pathway: by sequence model
